MEP pathway (blue), and epi‐cedrol biosynthetic pathway in recombinant E
Enhancing epi‐cedrol production in Escherichia coli by fusion expression of farnesyl pyrophosphate synthase and epi‐cedrol synthase. Govinda R. Navale, et al. Eng Life Sci. 2019 Sep;19(9):606-616. PMC6999565, F1

Schematic diagram of MEP pathway (blue), and epi‐cedrol biosynthetic pathway in recombinant E. coli. G3P, glyceraldehyde 3‐phosphate; 3Pyr, pyruvate; DXP, 1‐deoxy‐D‐ xylulose‐5‐phosphate; MEP, 2C‐methyl‐D‐erythritol‐4‐phosphate; CDP‐ME, 4‐diphosphocytidyl‐2C‐methyl‐D‐erythritol; CDP‐ME‐2P, 4‐diphosphocytidyl‐2C‐ methyl‐D‐erythritol‐2‐phosphate; MEC, 2C‐methyl‐D‐erythritol 2,4‐cyclodiphosphate; HMBDP, 1‐hydroxy‐2‐methyl‐2‐(E)‐butenyl‐4‐diphosphate; IPP, isopentenyl pyrophosphate; DMPP, dimethylallyl pyrophosphate; FPP, farnesyl pyrophosphate; GPPS, geranyl pyrophosphate synthase; FPPS, farnesyl pyrophosphate synthase; ECS, epi‐cedrol synthase

Possible Homo sapiens genes, matched automatically to the figure's text: CCL28
